# hydroxyproline O-arabinosyltransferase
KEGG ortholog K20782
Symbol: HPAT
EC: 2.4.2.58

## Pathways
  Other types of O-glycan biosynthesis (map00514)

## Functional classification
  KEGG Orthology (KO) > Brite Hierarchies > Protein families: metabolism > Glycosyltransferases
  Enzymes > 2. Transferases > 2.4  Glycosyltransferases > 2.4.2  Pentosyltransferases > 2.4.2.58  hydroxyproline O-arabinosyltransferase
  Glycosyltransferases > O-Glycan biosynthesis > O-linked Ara type

## Genes in model organisms
  Arabidopsis thaliana (thale cress): AT2G25260, AT5G13500, AT5G25265
  Oryza sativa japonica (Japanese rice): 4325171, 4338656, 4340306

## Cross-references
  GO: 1990585
  CAZy: GT95

## References
  Ogawa-Ohnishi M et al. Identification of three hydroxyproline O-arabinosyltransferases in Arabidopsis thaliana. Nat Chem Biol 9:726-30 (2013) doi:10.1038/nchembio.1351
